The upstream pathway of mTOR-mediated autophagy in liver injury
The Upstream Pathway of mTOR-Mediated Autophagy in Liver Diseases. Haojie Wang, et al. Cells. 2019 Dec;8(12):1597. PMC6953127, F6

The upstream pathway of mTOR-mediated autophagy in liver injury. PI3K/AKT regulates liver injury by inhibiting mTOR-mediated autophagy. AMPK regulates liver injury by activating mTOR-mediated autophagy. Ras/Raf/MEK/ERK regulates liver injury by inhibiting mTOR-mediated autophagy. PI3K/AKT/mTOR signaling pathway, AMPK/mTOR signaling pathway and Ras/Raf/MEK/ERK/mTOR signaling pathway are emerging targets for drug-based autophagy in the treatment of liver injury.
